Possible Homo sapiens genes, matched automatically to the figure's text: LRP1, NEU3, FASN, FABP3, FABP4, FABP7, SIAH2, AGPAT2, CPT1A, PLIN2

Caption: Reprogramming of lipid metabolism under hypoxia. Hypoxia enhances lipogenesis by HIF-dependent modulation of proteins involved in fatty acid (FA) uptake, synthesis, storage and usage. Uptake of extracellular FA is promoted under hypoxia by activation of the transcription factor PPARγ and the increased expression of FABPs 3, 4 and 7. Endocytosis of lipoproteins is enhanced by the upregulation of LRP1 and VLDLR, while ceramide levels are increased by upregulation of NEU3. To maintain de novo FA synthesis under hypoxia, preservation of citrate levels and synthesis of acetyl-CoA is achieved by stimulation of reductive glutamine metabolism, mediated, at least in part, by induction of GLS1 and proteolysis of the OGDH2 subunit of the α-ketoglutarate dehydrogenase complex (αKGDH) by SIAH2. Adequate FA supply is further supported by activation of SREBP-1, which in turn upregulates the expression of FASN. To avoid lipotoxicity and/or replete lipid stores, FAs are converted to neutral triacylglycerols (TAGs), which are stored in lipid droplets (LDs). Formation of LDs under hypoxia is favored by the upregulation of the TAG biosynthesis pathway enzymes AGPAT2 and lipin-1, and the LD membrane proteins PLIN2 and HIG2. Finally, lipid accumulation under hypoxia is additionally supported by the inhibition of β-oxidation through downregulation of PGC-1α, CPT1A, PGC-1β, MCAD and LCAD. The proteins upregulated or activated under hypoxia are shown in red and the proteins downregulated or inhibited under hypoxia are shown in green. See text for details and references.
Paper: Hypoxia-Inducible Factors and the Regulation of Lipid Metabolism. Ilias Mylonis, et al. Cells. 2019 Mar;8(3):214. PMC6468845, Figure 3
Pathway figure: Reprogramming of lipid metabolism under hypoxia
